KIF23 (kinesin family member 23)
Homo sapiens, PhosphoSitePlus regulatory sites

Protein type: Microtubule-binding; Motility/polarity/chemotaxis; Motor
UniProt: Q02241-2

Modified sites with a known effect (6):
- S708 phosphorylation: IRLRHRRsRSAGDRW | domain MKLP1_Arf_bdg | function: activity, induced; intracellular localization | process: cell cycle regulation; cytoskeletal reorganization | note: induce centralspindlin oligomerization, RhoA activation and cytokinesis initiation. Prevent furrow regression | PMID 20451386; 30728176
- S710 phosphorylation: LRHRRSRsAGDRWVD | domain MKLP1_Arf_bdg | function: molecular association, regulation | process: cell cycle regulation | protein binding: 14-3-3 zeta (induced); 14-3-3 gamma (induced) | PMID 20451386
- S716 phosphorylation: QLHRRSNsCSSISVA | function: molecular association, regulation; intracellular localization | protein binding: LIMK1 (induced) | note: activation of LIMK1 on centrosomes; localizes to the centrosome during mitosis, required for cytokinesis | PMID 25786116
- S812 phosphorylation: IRLRHRRsRSAGDRW | domain MKLP1_Arf_bdg | function: molecular association, regulation | protein binding: LIMK1 (induced) | note: activation of LIMK1 on centrosomes | PMID 25786116
- S814 phosphorylation: LRHRRSRsAGDRWVD | domain MKLP1_Arf_bdg | function: molecular association, regulation | process: cell cycle regulation | protein binding: 14-3-3 beta (induced); 14-3-3 zeta (induced); LIMK1 (induced) | note: S716 phosphorylation is necessary for S814 phosphorylation; activation of LIMK1 on centrosomes;  active S814 dephosphorylation after abscission ; ARF6 can prevent access of 14-3-3 to centralspindlin and preserve the assembly from dissipation by 14-3-3 during cytokinesis. | PMID 22580824; 25658096; 25786116
- S911 phosphorylation: NGSRKRRsSTVAPAQ | function: intracellular localization | process: cytoskeletal reorganization | PMID 16461284; 23940115
